Modulating NF-kappa B signaling pathway of DHI against UA
Investigating the multi-target pharmacological mechanism of danhong injection acting on unstable angina by combined network pharmacology and molecular docking. Siyu Guo, et al. BMC Complement Med Ther. 2020;20:66. PMC7076845, F7

Modulating NF-kappa B signaling pathway of DHI against UA. Hub targets were colored in red, targets of DHI-UA were colored in green, and other protein targets in the pathway were colored in yellow. (The software of PowerPoint was used to generate the figure)

Candidate Homo sapiens genes, from OCR of the figure and alias matching: LCK, LAT, ATM, BLNK, BTK, PLCG2, BCR, SYK, LYN, MYD88, TRAF6, XIAP, TRADD, TRAF2, TRAF5, GADD45B, CYLD, TRAF1, EDARADD, EDAR, TRAF3, TRIM25, IL1B, LBP, CD14, TIRAP, MT-CO2, CNTF, EGF, NGF, LTA, LTB, LTBR
